EC 2.7.8.43: lipid A phosphoethanolamine transferase (BRENDA) (part 3 of 3)

Protein in Acinetobacter baumannii: pmrA (E2FGC2) (diverse colistin sensitive and resistant strains, gene pmrA) [Beceiro 2011]
Substrates and products in Acinetobacter baumannii: addition of phosphoethanolamine to hepta-acylated lipid A [Beceiro 2011]
Function in Acinetobacter baumannii: malfunction (point mutations in the PmrA/B two-component system lead to colistin resistance) [Beceiro 2011]; metabolism (the development of a moderate level of colistin resistance in Acinetobacter baumannii requires distinct genetic events, including (i) at least one point mutation in pmrB, (ii) upregulation of pmrAB, and (iii) expression of pmrC, which lead to addition of phosphoethanolamine to lipid A) [Beceiro 2011]; physiological function (phosphoethanolamine modification of lipid A in colistin-resistant variants of Acinetobacter baumannii, e.g. strain ATCC 19606, is mediated by the pmrAB two-component regulatory system) [Beceiro 2011]
Expression in Acinetobacter baumannii: no upregulation of pmrA by Fe3+ and Mg2+ in strain ATCC 19606 [Beceiro 2011]
Source tissue in Acinetobacter baumannii: colistin resistant strains show higher enzyme expression compared to colistin sensitive strains, enzyme expression analysis, overview [Beceiro 2011]
Cloning in Acinetobacter baumannii: gene pmrA, genetic organization of the pmrCAB genes, PCR-based expression analysis in colistin sensitive and resistant strains [Beceiro 2011]
Names used in Acinetobacter baumannii: PmrA [Beceiro 2011]

Protein in Helicobacter pylori: eptA (O24867) (gene Hp0022 or eptA) [Tran 2004]
Natural substrates and products in Helicobacter pylori: diacylphosphatidylethanolamine + lipid A -> ? (a phosphoethanolamine unit is directly linked to the 1-position of the disaccharide backbone of lipid A) [Tran 2004]; diacylphosphatidylethanolamine + lipid A -> diacylglycerol + lipid A 1-(2-aminoethyl diphosphate) [Tran 2004]; lipid A of Helicobacter pylori lacks a 4'-phosphate group and is tri- or tetra-acylated with either (R)-3-hydroxystearate (C18) or (R)-3-hydroxypalmitate (C16), the C-1 hydroxyl group of the proximal glucosamine is derivatized with a phosphoethanolamine residue. This is in contrast with the phoshoethanolamine units of Escherichia coli, Salmonella typhimurium, and Neisseria meningitidis, which are attached to the lipid A phosphate group to form a pyrophosphate linkage. A minor lipid A species found in Helicobacter pylori is both bisphosphorylated and hexa-acylated resembling enterobacterial lipid As [Tran 2004]
Function in Helicobacter pylori: metabolism (Hp0021 is the structural gene for the lipid A 1-phosphatase and is required for removal of the 1-phosphate group from mature lipid A in an in vitro assay system) [Tran 2004]; physiological function (modification of the 1-phosphate group of Helicobacter pylori lipid A requires two enzymatic steps) [Tran 2004]
Cloning in Helicobacter pylori: gene Hp0022, DNA and amino acid sequence determination and analysis, recombinant expression in Escherichia coli NovaBlue(DE3) membranes. method optimization [Tran 2004]
Names used in Helicobacter pylori: Hp0022 [Tran 2004]; lipid A pEtN transferase [Tran 2004]

Protein in Moraxella sp. HMSC061H09: A0A1E9VP98 [Stogios 2018]
Metals and ions in Moraxella sp. HMSC061H09: Zn2+ (a single Zn2+ atom is bound to ICR active site) [Stogios 2018]
Function in Moraxella sp. HMSC061H09: physiological function (expression in Escherichia coli leads to 4fold increase in resistance to antibiotics colistin and polymyxin B. In addition to the catalytoc domain, the N-terminal transmembrane regions are required to confer drug resistance in the cell) [Stogios 2018]
Variants in Moraxella sp. HMSC061H09: T315A (mutation of the catalytic domain, abolishes antibiotic resistance activity) [Stogios 2018]
Crystal structure in Moraxella sp. HMSC061H09: structure of the catalytic domain of ICR.. Catalytic domain dimerization is required for substrate binding. The structure reveals two disulfide bonds (Cys390 to Cys398, Cys448 to Cys456) [Stogios 2018]
Names used in Moraxella sp. HMSC061H09: colistin resistance PEtN transferase [Stogios 2018]; HMPREF2573_04170 [Stogios 2018]; ICR [Stogios 2018]; intrinsic colistin resistance enzyme [Stogios 2018]

Protein in Salmonella enterica subsp. enterica serovar Typhimurium: gene pmrA [Zhou 2001]; a lpxM mutant strain, gene pmrA [Tran 2005]
Natural substrates and products in Salmonella enterica subsp. enterica serovar Typhimurium: the enzyme modifies lipid A with one or two phosphoethanolamine moieties. Six lipid A substrate subtypes, St1 to St6, from wild type Salmonella typhimurium are covalently modified with one or two 4-amino-4-deoxy-L-arabinose moieties. Each lipid A species with a defined set of polar modifications can be further derivatized with a palmitoyl moiety and/or a 2-hydroxymyristoyl residue in place of the secondary myristoyl chain at position 3', high resolution NMR spectroscopy and mass spectrometry analysis of lipid A profiles from wild-type strain 14028 and mutant strains, overview [Zhou 2001]
Function in Salmonella enterica subsp. enterica serovar Typhimurium: physiological function (enzyme PmrA is required for production of lipid A species with one or two phosphoethanolamine or 4-amino-4-deoxy-L-arabinose substituents. PmrA is not needed for the incorporation of 2-hydroxymyristate or palmitate into lipid A) [Zhou 2001]; malfunction (in N-minimal media under Mg2+-limiting conditions to activate the PhoP/PhoQ two-component regulatory system, Salmonella typhimurium PhoP induces activation of PmrA, leading to increased substitution of lipid A phosphate groups with L-4-aminoarabinose and phosphoethanolamine. The mutant strain produces a lipopolysaccharide with an approximate 10fold decrease in the amount of myristate. The lipid myristoylation has an effect on the polymyxin resistance) [Tran 2005]; physiological function (the enzyme regulates the modification of phosphate moieties of lipid A, which may be substituted with L-4-aminoarabinose or phosphoethanolamine groups) [Tran 2005]
Variants in Salmonella enterica subsp. enterica serovar Typhimurium: construction of a pmrA- null mutant strain JSG421 of covalently modified pmrAc strains JSG485 and JSG486, overview [Zhou 2001]
Names used in Salmonella enterica subsp. enterica serovar Typhimurium: PmrA [Zhou 2001, Tran 2005]

Protein in Shewanella algae: A0A0H5BY27 (a colistin-resistant clinical isolate from resistant clinical isolate retrieved from bronchoalveolar lavage of a hospitalised patient) [Telke 2015]
Natural substrates and products in Shewanella algae: diacylphosphatidylethanolamine + lipid A -> diacylglycerol + lipid A (2-aminoethyl diphosphate) [Telke 2015]
Substrates and products in Shewanella algae: lipid A substrate and product analysis by MALDI-TOF/MS. The lipidA preparations from transgenic Escherichia coli strains carrying EptA show additional ions due to the addition of phosphoethanolamine to the bis-phosphorylatedstructure and the hepta-acylated structure [Telke 2015]
Function in Shewanella algae: physiological function (the paradigm of resistance to antibiotic colistin mediated by ethanolamine phosphotransferase in Shewanella algae MARS 14. Resistance to colistin in Shewanella algae MARS 14 is associated with overexpression of enzyme EptA (27fold increase), which plays a crucial role in the arrangement of outer membrane lipopolysaccharide) [Telke 2015]
Cloning in Shewanella algae: gene eptA, construction of a pZE21MCS-1 plasmid-based genomic expression library in Escherichia coli strain TOP10, DNA and amino acid sequence determination and analysis, functional EptA enzyme expression in Escherichia coli strain TOP10 [Telke 2015]
Names used in Shewanella algae: EptA [Telke 2015]; ethanolamine phosphotransferase [Telke 2015]; PmrC [Telke 2015]

Protein in Cronobacter sakazakii: ESA_02008 (A7MFE0) (gene ESA_RS09200, formerly ESA_02008) [Liu 2016]
Natural substrates and products in Cronobacter sakazakii: diacylphosphatidylethanolamine + lipid A -> diacylglycerol + lipid A 4'-(2-aminoethyl diphosphate) (the phosphoethanolamine transferase is specific for the 4'-phosphate residue of Cronobacter sakazakii lipid A) [Liu 2016]
Function in Cronobacter sakazakii: malfunction (lipid A modification is observed in strain BAA894 when the 1-phosphate residue of lipid A is removed, but disappears when the 4'-phosphate residue of lipid A was removed. When gene ESA_RS16430, the orthologous gene of Escherichia coli pmrA, is deleted in Cronobacter sakazakii strain BAA894, this phosphoethanolamine modification of lipid A is still observed, suggesting that this modification is not regulated by the PmrA-PmrB system. Compared to the wild-type strain BAA894, the ESA_RS09200 deletion mutant shows decreased resistance to cationic antimicrobial peptides, increased recognition by TLR4/MD2, and decreased ability to invade and persist in mammalian cells. Phosphoethanolamine modification of lipid A reduces recognition and killing by the host innate immune system. Analysis of mammalian cell invasion abilities of mutants using human enterocyte-like epithelial Caco-2 cells, overview) [Liu 2016]; physiological function (Cronobacter sakazakii modifies its lipid A structure through the enzyme to avoid recognition by the host immune cells. Gene ESA_RS09200, encodes a phosphoethanolamine transferase that specifically adds a phosphoethanolamine to the 4'-phosphate residue of lipid A, but is not regulated by the PmrA-PmrB system. The enzyme is active in cells grown at pH 5.0, not pH 7.0. Gene ESA_RS09200, but not ESA_RS16425, is required for phosphoethanolamine addition to the lipid A in strain BAA894) [Liu 2016]
Variants in Cronobacter sakazakii: construction of Cronobacter sakazakii mutant strains WLL001, a ESA_RS09200 deletion mutant, and of WLL002, WLL003 and WLL004, with mutationsof genes lpxE, ESA-RS16430, and ESA_RS16425, with or without additional deletion of ESA_RS09200. Analysis of mammalian cell invasion abilities of mutants using human enterocyte-like epithelial Caco-2 cells, overview [Liu 2016]
Cloning in Cronobacter sakazakii: gene ESA_RS09200, encodes a phosphoethanolamine transferase that specifically adds a phosphoethanolamine to the 4'-phosphate residue of lipid A, but is not regulated by the PmrA-PmrB system, recombinant expression of wild-type and mutant enzymes in Escherichia coli strain W3110 [Liu 2016]
Names used in Cronobacter sakazakii: PEA transferase [Liu 2016]

Protein in Salmonella enterica LT2: eptA (P36555) (serovar typhimurium, gene eptA or pmrC) [Herrera 2010]; eptA (P36555), pmrA (Q8Z1P4) (eptA (P36555): serovar Typhimurium, gene pmrC; pmrA (Q8Z1P4): serovar Typhimurium, gene pmrA) [Tamayo 2005]
Natural substrates and products in Salmonella enterica LT2: diacylphosphatidylethanolamine + lipid A -> diacylglycerol + lipid A 1-(2-aminoethyl diphosphate) (addition of phosphoethanolamine to the phosphate group at the 1-position of lipid A) [Tamayo 2005]; diacylphosphatidylethanolamine + lipid A -> diacylglycerol + lipid A 4'-(2-aminoethyl diphosphate) (addition of phosphoethanolamine to the phosphate group at the 4'-position of lipid A) [Tamayo 2005]
Substrates and products in Salmonella enterica LT2: enzyme EptA catalyses the periplasmic addition of the positively charged substituent phosphoethanolamine to lipid A controlled by the PmrA transcriptional regulator and conferring resistance to cationic antimicrobial peptides, including polymyxin [Herrera 2010]

Protein in Neisseria meningitidis NMB: lptA (Q7DDQ9) (gene lptA) [Anandan 2012]; lptA (Q7DDQ9) [Wanty 2013, Piek 2014]
Natural substrates and products in Neisseria meningitidis NMB: diacylphosphatidylethanolamine + lipid A -> diacylglycerol + lipid A 4'-(2-aminoethyl diphosphate) [Wanty 2013]
Substrates and products in Neisseria meningitidis NMB: enzyme activity assays on the membrane-deleted LptA are performed using 4-nitrophenyl phosphoethanolamine, p-NPPE, as the substrate analogue, the enzyme is capable of cleaving the phosphoethanolamine portion from the p-NPPE chromogenic substrate [Wanty 2013]; diacylphosphatidylethanolamine + lipid A -> diacylglycerol + lipid A (2-aminoethyl diphosphate) [Piek 2014]

Protein in Neisseria gonorrhoeae FA 1090: lptA (Q5F6F3) (gene lptA) [Handing 2015]; gene lptA [Packiam 2014]
Natural substrates and products in Neisseria gonorrhoeae FA 1090: diacylphosphatidylethanolamine + lipid A -> diacylglycerol + lipid A 4'-(2-aminoethyl diphosphate) (addition of phosphoethanolamine to the phosphate group at the 4'-position of lipid A) [Handing 2015]; diacylphosphatidylethanolamine + lipid A -> diacylglycerol + lipid A 4'-(2-aminoethyl diphosphate) [Packiam 2014]

Protein in Neisseria gonorrhoeae FA19: gene lptA [Lewis 2009]
Natural substrates and products in Neisseria gonorrhoeae FA19: diacylphosphatidylethanolamine + lipid A -> diacylglycerol + lipid A 1-(2-aminoethyl diphosphate) (addition of phosphoethanolamine to the phosphate group at the 1-position of lipid A) [Lewis 2009]; diacylphosphatidylethanolamine + lipid A -> diacylglycerol + lipid A 4'-(2-aminoethyl diphosphate) (addition of phosphoethanolamine to the phosphate group at the 4'-position of lipid A) [Lewis 2009]
Substrates and products in Neisseria gonorrhoeae FA19: phosphoethanolamine substitution at both the 1 and 4' positions of lipid A, component of lipooligosaccharide. Lipooligosaccharide structure analysis by MALDI-TOF mass spectrometry, overview [Lewis 2009]

Protein in Neisseria meningitidis serogroup B MC58: lptA (Q7DDQ9) [Sherman 2014]; NMB1638 (Q7DD94) [van t Hag 2017]
Substrates and products in Neisseria meningitidis serogroup B MC58: 1,2-dioleoyl-sn-glycero-3-phosphoethanolamine + monoolein -> 1,2-dioleoyl-sn-glycerol + 2-oleoyl-sn-glycero-1-phosphoethanolamine [van t Hag 2017]; 1,2-dipalmitoyl-sn-glycero-3-phosphoethanolamine + monoolein -> 1,2-dipalmitoyl-sn-glycerol + 2-oleoyl-sn-glycero-1-phosphoethanolamine [van t Hag 2017]

Protein in [Haemophilus] ducreyi ATCC 700724: HD_0852 (Q7VMW0) (human-passaged variant of class I clinical isolate 35000) [Trombley 2015]
Substrates and products in [Haemophilus] ducreyi ATCC 700724: diacylphosphatidylethanolamine + lipid A -> diacylglycerol + lipid A 1-(2-aminoethyl diphosphate) [Trombley 2015]; diacylphosphatidylethanolamine + lipid A -> diacylglycerol + lipid A 4'-(2-aminoethyl diphosphate) [Trombley 2015]

Protein in Shewanella algae MARS 14: A0A0H5BY27 (a colistin-resistant clinical isolate from resistant clinical isolate retrieved from bronchoalveolar lavage of a hospitalised patient) [Telke 2015]
Natural substrates and products in Shewanella algae MARS 14: diacylphosphatidylethanolamine + lipid A -> diacylglycerol + lipid A (2-aminoethyl diphosphate) [Telke 2015]
Substrates and products in Shewanella algae MARS 14: lipid A substrate and product analysis by MALDI-TOF/MS. The lipidA preparations from transgenic Escherichia coli strains carrying EptA show additional ions due to the addition of phosphoethanolamine to the bis-phosphorylatedstructure and the hepta-acylated structure [Telke 2015]

Protein in Salmonella enterica subsp. enterica serovar Typhimurium ATCC 14028: gene pmrA [Zhou 2001]
Natural substrates and products in Salmonella enterica subsp. enterica serovar Typhimurium ATCC 14028: the enzyme modifies lipid A with one or two phosphoethanolamine moieties. Six lipid A substrate subtypes, St1 to St6, from wild type Salmonella typhimurium are covalently modified with one or two 4-amino-4-deoxy-L-arabinose moieties. Each lipid A species with a defined set of polar modifications can be further derivatized with a palmitoyl moiety and/or a 2-hydroxymyristoyl residue in place of the secondary myristoyl chain at position 3', high resolution NMR spectroscopy and mass spectrometry analysis of lipid A profiles from wild-type strain 14028 and mutant strains, overview [Zhou 2001]

Protein in Cronobacter sakazakii BAA894: ESA_02008 (A7MFE0) (gene ESA_RS09200, formerly ESA_02008) [Liu 2016]
Natural substrates and products in Cronobacter sakazakii BAA894: diacylphosphatidylethanolamine + lipid A -> diacylglycerol + lipid A 4'-(2-aminoethyl diphosphate) (the phosphoethanolamine transferase is specific for the 4'-phosphate residue of Cronobacter sakazakii lipid A) [Liu 2016]

Protein in Salmonella enterica subsp. enterica serovar Typhimurium C5: a lpxM mutant strain, gene pmrA [Tran 2005]

Protein in Salmonella enterica 14028s: pmrA (Q8Z1P4) (serovar Typhimurium, gene pmrA) [Farizano 2012, Gunn 1998]

Protein in Escherichia coli Nissle 1917: studied in [Jo 2019]

References:
[Herrera 2010] Herrera, C.M.; Hankins, J.V.; Trent, M.S. Activation of PmrA inhibits LpxT-dependent phosphorylation of lipid A promoting resistance to antimicrobial peptides (2010), Mol. Microbiol., 76, 1444-1460.
[Anandan 2012] Anandan, A.; Piek, S.; Kahler, C.; Vrielink, A. Cloning, expression, purification and crystallization of an endotoxin-biosynthesis enzyme from Neisseria meningitidis (2012), Acta Crystallogr. Sect. F, 68, 1494-1497.
[Beceiro 2011] Beceiro, A.; Llobet, E.; Aranda, J.; Bengoechea, J.A.; Doumith, M.; Hornsey, M.; Dhanji, H.; Chart, H.; Bou, G.; Livermore, D.M.; Woodford, N. Phosphoethanolamine modification of lipid A in colistin-resistant variants of Acinetobacter baumannii mediated by the pmrAB two-component regulatory system (2011), Antimicrob. Agents Chemother., 55, 3370-3379.
[Handing 2015] Handing, J.W.; Criss, A.K. The lipooligosaccharide-modifying enzyme LptA enhances gonococcal defence against human neutrophils (2015), Cell. Microbiol., 17, 910-921.
[Lewis 2009] Lewis, L.A.; Choudhury, B.; Balthazar, J.T.; Martin, L.E.; Ram, S.; Rice, P.A.; Stephens, D.S.; Carlson, R.; Shafer, W.M.; Infect. Immun. 77, 1112-1120 (2009) Phosphoethanolamine substitution of lipid A and resistance of Neisseria gonorrhoeae to cationic antimicrobial peptides and complement-mediated killing by normal human serum
[Tamayo 2005] Tamayo, R.; Choudhury, B.; Septer, A.; Merighi, M.; Carlson, R.; Gunn, J.S. Identification of cptA, a PmrA-regulated locus required for phosphoethanolamine modification of the Salmonella enterica serovar typhimurium lipopolysaccharide core (2005), J. Bacteriol., 187, 3391-3399.
[Zhou 2001] Zhou, Z.; Ribeiro, A.A.; Lin, S.; Cotter, R.J.; Miller, S.I.; Raetz, C.R. Lipid A modifications in polymyxin-resistant Salmonella typhimurium: PMRA-dependent 4-amino-4-deoxy-L-arabinose, and phosphoethanolamine incorporation (2001), J. Biol. Chem., 276, 43111-43121.
[Tran 2004] Tran, A.X.; Karbarz, M.J.; Wang, X.; Raetz, C.R.H.; McGrath, S.C.; Cotter, R.J.; Trent, M.S. Periplasmic cleavage and modification of the 1-phosphate group of Helicobacter pylori lipid A (2004), J. Biol. Chem., 279, 55780-55791.
[Tran 2005] Tran, A.X.; Lester, M.E.; Stead, C.M.; Raetz, C.R.; Maskell, D.J.; McGrath, S.C.; Cotter, R.J.; Trent, M.S.; J. Biol. Chem. 280, 28186-28194 (2005) Resistance to the antimicrobial peptide polymyxin requires myristoylation of Escherichia coli and Salmonella typhimurium lipid A
[Farizano 2012] Farizano, J.V.; Pescaretti, M.d.e..L.; Lopez, F.E.; Hsu, F.F.; Delgado, M.A. The PmrAB system-inducing conditions control both lipid A remodeling and O-antigen length distribution, influencing the Salmonella typhimurium-host interactions (2012), J. Biol. Chem., 287, 38778-38789.
[Wanty 2013] Wanty, C.; Anandan, A.; Piek, S.; Walshe, J.; Ganguly, J.; Carlson, R.W.; Stubbs, K.A.; Kahler, C.M.; Vrielink, A. The structure of the neisserial lipooligosaccharide phosphoethanolamine transferase A (LptA) required for resistance to polymyxin (2013), J. Mol. Biol., 425, 3389-3402.
[Gunn 1998] Gunn, J.S.; Lim, K.B.; Krueger, J.; Kim, K.; Guo, L.; Hackett, M.; Miller, S.I. PmrA-PmrB-regulated genes necessary for 4-aminoarabinose lipid A modification and polymyxin resistance (1998), Mol. Microbiol., 27, 1171-1182.
[Trombley 2015] Trombley, M.P.; Post, D.M.; Rinker, S.D.; Reinders, L.M.; Fortney, K.R.; Zwickl, B.W.; Janowicz, D.M.; Baye, F.M.; Katz, B.P.; Spinola, S.M.; Bauer, M.E. Phosphoethanolamine transferase LptA in Haemophilus ducreyi modifies lipid A and contributes to human defensin resistance in vitro (2015), PLoS ONE, 10, e0124373.
[Packiam 2014] Packiam, M.; Yedery, R.D.; Begum, A.A.; Carlson, R.W.; Ganguly, J.; Sempowski, G.D.; Ventevogel, M.S.; Shafer, W.M.; Jerse, A.E. Phosphoethanolamine decoration of Neisseria gonorrhoeae lipid A plays a dual immunostimulatory and protective role during experimental genital tract infection (2014), Infect. Immun., 82, 2170-2179.
[Liu 2016] Liu, L.; Li, Y.; Wang, X.; Guo, W. A phosphoethanolamine transferase specific for the 4'-phosphate residue of Cronobacter sakazakii lipid A (2016), J. Appl. Microbiol., 121, 1444-1456.
[Piek 2014] Piek, S.; Wang, Z.; Ganguly, J.; Lakey, A.M.; Bartley, S.N.; Mowlaboccus, S.; Anandan, A.; Stubbs, K.A.; Scanlon, M.J.; Vrielink, A.; Azadi, P.; Carlson, R.W.; Kahler, C.M. The role of oxidoreductases in determining the function of the neisserial lipid A phosphoethanolamine transferase required for resistance to polymyxin (2014), PLoS ONE, 9, e106513.
[Telke 2015] Telke, A.A.; Rolain, J.M. Functional genomics to discover antibiotic resistance genes: the paradigm of resistance to colistin mediated by ethanolamine phosphotransferase in Shewanella algae MARS 14 (2015), Int. J. Antimicrob. Agents, 46, 648-652.
[Sherman 2014] Sherman, D.J.; Lazarus, M.B.; Murphy, L.; Liu, C.; Walker, S.; Ruiz, N.; Kahne, D. Decoupling catalytic activity from biological function of the ATPase that powers lipopolysaccharide transport (2014), Proc. Natl. Acad. Sci. USA, 111, 4982-4987 .
[Stogios 2018] Stogios, P.J.; Cox, G.; Zubyk, H.L.; Evdokimova, E.; Wawrzak, Z.; Wright, G.D.; Savchenko, A. Substrate recognition by a colistin resistance enzyme from Moraxella catarrhalis (2018), ACS Chem. Biol., 13, 1322-1332 .
[Jo 2019] Jo, S.; Park, H.; Song, W.; Kim, S.; Kim, E.; Yang, Y.; Kim, J.; Kim, B.; Kim, Y. Structural characterization of phosphoethanolamine-modified lipid A from probiotic Escherichia coli strain Nissle 1917 (2019), RSC Adv., 9, 19762-19771 .
[van t Hag 2017] van t Hag, L.; Anandan, A.; Seabrook, S.A.; Gras, S.L.; Drummond, C.J.; Vrielink, A.; Conn, C.E. Direct demonstration of lipid phosphorylation in the lipid bilayer of the biomimetic bicontinuous cubic phase using the confined enzyme lipid A phosphoethanolamine transferase (2017), Soft Matter, 13, 1493-1504 .